PIP5K1B
Type: protein
Organism: Homo sapiens
Identifier: O14986
Protein name: Phosphatidylinositol 4-phosphate 5-kinase type-1 beta

Curated causal relations that act on it:
PRKCA (Protein kinase C alpha type) down-regulates PIP5K1B by phosphorylation at Ser413 (PSKKRCNsIAALKAT).
  Evidence (PMID 23909401; Homo sapiens): Collaboration of ampk and pkc to induce phosphorylation of ser413 on pip5k1b resulting in decreased kinase activity and reduced ptdins(4,5)p2 synthesis in response to oxidative stress and energy restriction. we demonstrate that pkc can directly phosphorylate ser413 in vitro

SYK (Tyrosine-protein kinase SYK) down-regulates the activity of PIP5K1B by phosphorylation at Tyr105 (FGIKPDDyLYSICSE).
  Evidence (PMID 19553680; Chlorocebus aethiops, COS cell): We identified spleen tyrosine kinase (Syk), which is activated by oxidants, as a candidate PIP5Kbeta kinase in this pathway, and mapped the oxidant-sensitive tyrosine phosphorylation site to residue 105. The PIP5KbetaY105E phosphomimetic is catalytically inactive and cytosolic, whereas the Y105F non-phosphorylatable mutant has higher intrinsic lipid kinase activity and is much more membrane associated than wild type PIP5Kbeta.